MNXR180892: alpha-1,2-mannosyltransferase (doldpglcnacglcnacman(manmanman)manmanman)

Reaction: dolichyl phosphate (MNXM1107957) + PP-Dol(-a1)GlcNAc(4-b1)GlcNAc(4-b1)Man[(6-a1)Man(3-a1)Man(2-a1)Man](3-a1)Man(2-a1)Man(2-a1)Man (MNXM148447) = PP-Dol(-a1)GlcNAc(4-b1)GlcNAc(4-b1)Man[(6-a1)Man(3-a1)Man](3-a1)Man(2-a1)Man(2-a1)Man (MNXM148448) + dolichyl beta-D-mannosyl phosphate (MNXM733595)
Not balanced or not checked.
Compounds:
- dolichyl phosphate (MNXM1107957; chebi:16214), C25H45O4P, charge 0, SMILES CC(C)=CCC/C(C)=C/CC/C(C)=C/CC/C(C)=C\CCC(C)CCOP(=O)(O)O
- PP-Dol(-a1)GlcNAc(4-b1)GlcNAc(4-b1)Man[(6-a1)Man(3-a1)Man(2-a1)Man](3-a1)Man(2-a1)Man(2-a1)Man (MNXM148447; biggM:doldpglcnacglcnacman_manmanman_manmanman)
- PP-Dol(-a1)GlcNAc(4-b1)GlcNAc(4-b1)Man[(6-a1)Man(3-a1)Man](3-a1)Man(2-a1)Man(2-a1)Man (MNXM148448; biggM:doldpglcnacglcnacman_manman_manmanman)
- dolichyl beta-D-mannosyl phosphate (MNXM733595; chebi:17624), C31H55O9P, charge 0, SMILES CC(C)=CCC/C(C)=C/CC/C(C)=C/CC/C(C)=C\CCC(C)CCOP(=O)(O)O[C@@H]1O[C@H](CO)[C@@H](O)[C@H](O)[C@@H]1O

The same reaction in each source database:
- ModelSEED rxn35295 (alpha-1,2-mannosyltransferase (doldpglcnacglcnacman(manmanman)manmanman); R_G12MT3): Dolichyl phosphate D-mannose + PP-Dol(-a1)GlcNAc(4-b1)GlcNAc(4-b1)Man[(6-a1)Man(3-a1)Man](3-a1)Man(2-a1)Man(2-a1)Man = H+ + Dolichyl phosphate + PP-Dol(-a1)GlcNAc(4-b1)GlcNAc(4-b1)Man[(6-a1)Man(3-a1)Man(2-a1)Man](3-a1)Man(2-a1)Man(2-a1)Man
